Automatic matches of the figure's words to Homo sapiens gene names (unchecked): MFAP1, MET, HGF

Caption: Proposed mechanisms of MET inhibitors in METamp and HGF-autocrine tumors. a METamp tumors are driven by receptor dimerization that is independent of HGF stimulation. They are sensitive to TKIs targeting MET intracellularly, but not to neutralizing antibodies interfering with extracellular ligand–receptor binding. In these tumors, constitutive inhibition of the MET signaling pathway may cause DSBs (i.e., via generation of reactive oxygen species, ROS) followed by DNA repair through the NHEJ process. Acquired resistance may occur through secondary chromosomal rearrangement via NHEJ. Combination of MET inhibitors with DNA repair inhibitors may enhance the therapeutic efficacy. b HGF-autocrine tumors are driven by endogenous HGF stimulation and are sensitive to both MET TKIs and neutralizing antibodies. Tumor-derived HGF further stimulates endothelial cells for neovasculature, which are the secondary targets in addition to the tumor cells. Acquired resistance may occur through MET signaling by-pass via other receptor tyrosine kinases, such as EGFR []; the micro-environmental response also plays an essential role. Combination with angiogenic inhibitors may enhance the therapeutic efficacy
Paper: Differential responses of MET activations to MET kinase inhibitor and neutralizing antibody. Jianqun Kou, et al. J Transl Med. 2018;16:253. PMC6134500, F6
Pathway figure: Proposed mechanisms of MET inhibitors in METamp and HGF-autocrine tumors
